MNXR203835: reaction in the MetaNetX namespace

Reaction: N-(N-methyl)formimidoyl-L-glutamate + H2O = N-methylformamide + L-glutamate
Mass and charge balanced.
Compounds:
- N-(N-methyl)formimidoyl-L-glutamate (MNXM1412829; chebi:233518), C7H11N2O4, charge -1, SMILES C/[NH+]=C/N[C@@H](CCC(=O)[O-])C(=O)[O-]
- H2O (WATER; mnx:WATER), H2O, charge 0, SMILES [H]O[H]
- N-methylformamide (MNXM63867; chebi:7438), C2H5NO, charge 0, SMILES CNC=O
- L-glutamate (MNXM741173; chebi:29985), C5H8NO4, charge -1, SMILES [NH3+][C@@H](CCC(=O)[O-])C(=O)[O-]

The same reaction in each source database:
- Rhea 84031: N-(N-methyl)formimidoyl-L-glutamate + H2O = N-methylformamide + L-glutamate
